# LexA - Mycobacteriaceae

Organism: Mycobacteriaceae
Source: RegPrecise 3
Regulator type: Transcription factor
Regulation mode: repressor
Genomes: Mycobacterium tuberculosis H37Rv (15 genes); Mycobacterium sp. JLS (11 genes); Mycobacterium marinum M (13 genes); Mycobacterium avium 104 (13 genes); Mycobacterium smegmatis str. MC2 155 (12 genes); Mycobacterium leprae TN (4 genes); Mycobacterium flavescens PYR-GCK (10 genes); Mycobacterium vanbaalenii PYR-1 (11 genes); Mycobacterium abscessus ATCC 19977 (12 genes)
Most common sites: TCGAACACATGTTTGA, TCGAACACATGTTCGA, TCGATCAGGTGTTCGA, TCGAAAGTATGTTCGA, TCGAACATATTTTCGA, TCGAACAGGTGTTCGT

Regulated gene orthologs, most conserved first:
- alkB (DNA repair system specific for alkylated DNA): 9 of 9 genomes (Rv1000c, Mjls_4657, MMAR_4493, MAV_1124, MSMEG_5451, ML0190, Mflv_1921, Mvan_4812, MAB_1120c)
- recA (Recombinase A): 9 of 9 genomes (Rv2737c, Mjls_2134, MMAR_1977, MAV_3627, MSMEG_2723, ML0987, Mflv_3975, Mvan_2420, MAB_3060c)
- recX (Regulatory protein RecX): 9 of 9 genomes (Rv2736c, Mjls_2135, MMAR_1978, MAV_3626, MSMEG_2724, ML0988, Mflv_3974, Mvan_2421, MAB_3059c)
- lexA (SOS-response repressor and protease LexA (EC 3.4.21.88)): 9 of 9 genomes (Rv2720, Mjls_2157, MMAR_1992, MAV_3614, MSMEG_2740, ML1003, Mflv_3956, Mvan_2441, MAB_3038)
- splB (DNA repair photolyase): 8 of 9 genomes (Rv2578c, Mjls_2335, MMAR_2148, MAV_3456, MSMEG_2990, Mflv_3795, Mvan_2599, MAB_2868c)
- Rv3395c (Recombinase-like hypothetical protein): 8 of 9 genomes (Rv3395c, Mjls_1201, MMAR_1150, MAV_4346, MSMEG_1620, Mflv_4899, Mvan_1522, MAB_3713c)
- COG0389 (DNA polymerase-like protein PA0670): 8 of 9 genomes (Rv3394c, Mjls_1202, MMAR_1151, MAV_4344, MSMEG_1622, Mflv_4898, Mvan_1523, MAB_3712c)
- dnaE2 (DNA polymerase III alpha subunit (EC 2.7.7.7)): 8 of 9 genomes (Rv3370c, Mjls_1210, MMAR_1158, MAV_4335, MSMEG_1633, Mflv_4893, Mvan_1530, MAB_3703c)
- ruvC (Crossover junction endodeoxyribonuclease RuvC (EC 3.1.22.4)): 7 of 9 genomes (Rv2594c, Mjls_2304, MMAR_2109, MAV_3475, MSMEG_2943, Mvan_2573, MAB_2884c)
- ruvA (Holliday junction DNA helicase RuvA): 7 of 9 genomes (Rv2593c, Mjls_2305, MMAR_2110, MAV_3474, MSMEG_2944, Mvan_2574, MAB_2883c)
- ruvB (Holliday junction DNA helicase RuvB): 7 of 9 genomes (Rv2592c, Mjls_2306, MMAR_2111, MAV_3473, MSMEG_2945, Mvan_2575, MAB_2882c)
- PF02720 (HNH endonuclease): 4 of 9 genomes (Rv3776, MSMEG_3957, Mflv_4927, MAB_4752)
- Rv0336 (Conserved hypothetical protein): 3 of 9 genomes (Rv0336, MMAR_5187, MAV_4456)
- Rv3074 (Conserved hypothetical protein): 3 of 9 genomes (Rv3074, MMAR_1584, MAV_3980)

Biological process: SOS response
Effector: DNA damage
Regulator family: LexA
